microRNA: hsa-miR-3148
Species: Homo sapiens
Database: miRTarBase
Content: experimentally tested microRNA to target interactions; genes are those of the organism named

Repressed targets with strong evidence (1):
- DCUN1D1 (defective in cullin neddylation 1 domain containing 1): Luciferase reporter assay, Western blotting, qRT-PCR (site GGGGGAATTTTTTTTTTTTCCT); PMID 34824636

Weak evidence from HITS-CLIP, PMID 19536157 (5):
POU6F2, KCNJ6, WTIP, CYP1B1, TAF2

Weak evidence from HITS-CLIP, PMID 21572407 (1):
- ZMAT3 (zinc finger matrin-type 3)

Weak evidence from HITS-CLIP, PMID 23313552 (5):
- ATP6V1G1 (ATPase H+ transporting V1 subunit G1)
- BAHD1 (bromo adjacent homology domain containing 1)
- BCAR1 (BCAR1 scaffold protein, Cas family member)
- CBX2 (chromobox 2)
- KRR1 (KRR1 small subunit processome component)

Weak evidence from HITS-CLIP, PMID 23824327 (28):
ABCC9, CCDC117, CCDC71L, CD55, CFAP65, CISD1, CLDN1, ENTHD1, FBN2, GALNT5, HAPLN1, HLA-DRB1, LACC1, LYRM7, MAX, MTA3, MYOCD, PCNT, PPP1CC, SGPL1, SLC8A1, SMOC2, STRBP, TP53INP1, TRAPPC2L,
TRAPPC8, ZBTB10, ZYG11B

Weak evidence from HITS-CLIP, PMID 24906430 (1):
DIPK1C

Weak evidence from HITS-CLIP, PMID 27418678 (4):
- DENND10 (DENN domain containing 10)
- MRRF (mitochondrial ribosome recycling factor)
- NCAM1 (neural cell adhesion molecule 1)
- NT5C2 (5'-nucleotidase, cytosolic II)

Weak evidence from HITS-CLIP, PMID 28735896 (1):
STON2

Weak evidence from PAR-CLIP, HITS-CLIP, PMID 21572407 (1):
- PTP4A2 (protein tyrosine phosphatase 4A2)

Weak evidence from PAR-CLIP, PMID 20371350 (25):
ATRAID BCL2L12 C9orf78 CCDC6 CMTM6 CTDNEP1 EN2 FGF2 H3-3A LIMCH1 NACC2 NXT2 PTMA PTP4A1 RFX1 SCD SET SLC16A1 SLC6A8 USP15 USP45 VIM YTHDF1 YWHAQ ZFP36L1

Weak evidence from PAR-CLIP, PMID 21572407 (25):
DYNC1LI2, RAB4A, TPRG1L, PNRC2, SERTAD3, MAZ, SOX6, FHIP2A, PNISR, NUCLEOLIN, PPP1CB, RNF217, NBEAL1, HDGFL2, ANXA5, ZFP91, PRUNE2, SLC7A1, PGAM4, CDC27, TPM3, CYB5B, CNNM4, STK11IP, OCLN

Weak evidence from PAR-CLIP, PMID 22012620 (13):
AMOTL1, ARL11, CD2AP, H1-0, HOXA13, NPPC, PPIA, SLC5A3, SNRPD1, TPM4, TTLL5, UNC119B, UNKL

Weak evidence from PAR-CLIP, PMID 22100165 (18):
ADAMTS5, APPL1, CTNND1, DENND4C, DLC1, DUSP4, GABRB1, LMAN1, MAP1B, MED21, MED30, NUP205, PDHA1, SH3BP5L, SSU72, WWTR1, ZKSCAN5, ZNF236

Weak evidence from PAR-CLIP, PMID 22291592 (4):
- PAQR3 (progestin and adipoQ receptor family member 3)
- PIK3C3 (phosphatidylinositol 3-kinase catalytic subunit type 3)
- SLC25A21 (solute carrier family 25 member 21)
- TMEM164 (transmembrane protein 164)

Weak evidence from PAR-CLIP, PMID 23446348 (24):
ZXDB, RTN4, DNTTIP2, INCENP, ITM2C, TUBA1B, NUP50, MCRIP2, LYPD6, ZNF850, CPEB3, HDGF, PPIL4, CALR, TM9SF3, UNG, SLC25A36, RAN, TUSC1, AXIN2, TNRC6A, SESN3, STMN1, FOXN2

Weak evidence from PAR-CLIP, PMID 23592263 (59):
- ALKBH5 (alkB homolog 5, RNA demethylase)
- AMER1 (APC membrane recruitment protein 1)
- AR (androgen receptor)
- BAZ2A (bromodomain adjacent to zinc finger domain 2A)
- BCAN (brevican)
- CALM3 (calmodulin 3)
- CDC25B (cell division cycle 25B)
- CDKN1B (cyclin dependent kinase inhibitor 1B)
- CEP20 (centrosomal protein 20)
- CITED2 (Cbp/p300 interacting transactivator with ED-rich tail 2)
- CNBP (CCHC-type zinc finger nucleic acid binding protein)
- CRCP (CGRP receptor component)
- CREBRF (CREB3 regulatory factor)
- DDA1 (DET1 and DDB1 associated 1)
- E2F2 (E2F transcription factor 2)
- GPR75 (G protein-coupled receptor 75)
- HACD2 (3-hydroxyacyl-CoA dehydratase 2)
- HMGA1 (high mobility group AT-hook 1)
- IGF1R (insulin like growth factor 1 receptor)
- KIAA0513 (KIAA0513)
- KLHL12 (kelch like family member 12)
- KLHL28 (kelch like family member 28)
- LMBR1L (limb development membrane protein 1 like)
- LONRF1 (LON peptidase N-terminal domain and ring finger 1)
- LYN (LYN proto-oncogene, Src family tyrosine kinase)
- MALT1 (MALT1 paracaspase)
- MBD4 (methyl-CpG binding domain 4, DNA glycosylase)
- MYLIP (myosin regulatory light chain interacting protein)
- NASP (nuclear autoantigenic sperm protein)
- NUAK2 (NUAK family kinase 2)
- NUDT19 (nudix hydrolase 19)
- NUFIP2 (nuclear FMR1 interacting protein 2)
- PAFAH1B2 (platelet activating factor acetylhydrolase 1b catalytic subunit 2)
- PALM2AKAP2 (PALM2 and AKAP2 fusion)
- PAX2 (paired box 2)
- PDE4D (phosphodiesterase 4D)
- PDIA5 (protein disulfide isomerase family A member 5)
- PDRG1 (p53 and DNA damage regulated 1)
- PNRC1 (proline rich nuclear receptor coactivator 1)
- RAD21 (RAD21 cohesin complex component)
- RIMOC1 (RAB7A interacting MON1-CCZ1 complex subunit 1)
- SACK1G (scaffolding CK1 anchoring protein G)
- SCAMP1 (secretory carrier membrane protein 1)
- SKI (SKI proto-oncogene)
- SLC38A1 (solute carrier family 38 member 1)
- SLC5A6 (solute carrier family 5 member 6)
- SLC7A5 (solute carrier family 7 member 5)
- STYX (serine/threonine/tyrosine interacting protein)
- TAB2 (TGF-beta activated kinase 1 (MAP3K7) binding protein 2)
- TAGLN2 (transgelin 2)
- TBL1XR1 (TBL1X/Y related 1)
- TET3 (tet methylcytosine dioxygenase 3)
- TGIF1 (TGFB induced factor homeobox 1)
- TNFAIP1 (TNF alpha induced protein 1)
- UBE4B (ubiquitination factor E4B)
- UBXN7 (UBX domain protein 7)
- ZNF101 (zinc finger protein 101)
- ZNF12 (zinc finger protein 12)
- ZNF460 (zinc finger protein 460)

Weak evidence from PAR-CLIP, PMID 24398324 (10):
CDC42SE1, DNAJB9, EEF2, EPHB4, KRAS, PABIR2, PLEKHA1, RNF44, SOD2, UBE2D1

Weak evidence from PAR-CLIP, PMID 26701625 (7):
RAB11FIP4, MSN, SLC25A6, CSK, CCND1, MEX3D, ATPAF1

Weak evidence from PAR-CLIP, PMID 27292025 (13):
- ADAM22 (ADAM metallopeptidase domain 22)
- ASAP1 (ArfGAP with SH3 domain, ankyrin repeat and PH domain 1)
- CALM1 (calmodulin 1)
- CCT5 (chaperonin containing TCP1 subunit 5)
- FOXA1 (forkhead box A1)
- HCCS (holocytochrome c synthase)
- MDM4 (MDM4 regulator of p53)
- NF2 (NF2, moesin-ezrin-radixin like (MERLIN) tumor suppressor)
- PRRT2 (proline rich transmembrane protein 2)
- RBFOX2 (RNA binding fox-1 homolog 2)
- SPATA2 (spermatogenesis associated 2)
- SRP19 (signal recognition particle 19)
- TCP1 (t-complex 1)
